Schematic diagram of the possible mechanism of HHcy hypertension
CYP1A1/20-HETE/GPR75 Axis-Mediated Arachidonic Acid Metabolism Dysregulation in H-Type Hypertension Pathogenesis. Hangyu Lv, et al. Int J Mol Sci. 2025 Jul;26(13). PMC12249897, F6

The schematic diagram of the possible mechanism of HHcy hypertension. This diagram illustrates a cascade of metabolic and vascular changes triggered by a high-methionine diet (HMD). The yellow, blue, and green spheres represent linoleic acid (LA), gamma-linolenic acid (GLA), and arachidonic acid (AA), respectively, all of which are reduced (↓) in the blood following HMD. Methionine is metabolized into homocysteine (Hcy), represented by purple circles in plasma, indicating elevated levels (↑). The central red structure represents the enzyme CYP1A1, whose activity is increased under the influence of high methionine, catalyzing the conversion of AA into 20-hydroxyeicosatetraenoic acid (20-HETE). The yellow structure represents 20-HETE, whose levels are increased (↑) in the blood as a result of this enzymatic activity. 20-HETE activates downstream signaling by binding to its receptor, GPR75, which is shown as a colorful transmembrane protein. Upon activation by 20-HETE, GPR75 initiates intracellular signaling cascades, notably the MAPK pathway. In endothelial cells, this results in elevated expression of NRAS and ERK1, with MEK1 ultimately contributing to endothelial dysfunction and the development of hypertension

Candidate Homo sapiens genes, from OCR of the figure and alias matching: GLA, CYP1A1, GPR75, NRAS
